A drug group

## Class
* Antibacterial
* DG01551  Macrolide antibiotic
* DG01874  14-membered ring macrolide antibiotic

The drug group described above: Oleandomycin
KEGG drug group DG00603

## Members
* C01946  Oleandomycin
* D02186  Oleandomycin phosphate (JAN)

## Comment
* ATC code: J01FA05
